Relations of Homo sapiens TGM2 in PhosphoSitePlus, through Pathway Commons

TGM2 controls phosphorylation of H3C1 [PMID 6281254, 10856237, 10911985, 10949293, 11314006, 11441012 and 183 more]; H3C10 [PMID 6281254, 10856237, 10911985, 10949293, 11314006, 11441012 and 183 more]; H3C11 [PMID 6281254, 10856237, 10911985, 10949293, 11314006, 11441012 and 183 more]; H3C12 [PMID 6281254, 10856237, 10911985, 10949293, 11314006, 11441012 and 183 more]; H3C2 [PMID 6281254, 10856237, 10911985, 10949293, 11314006, 11441012 and 183 more]; H3C3 [PMID 6281254, 10856237, 10911985, 10949293, 11314006, 11441012 and 183 more]; H3C4 [PMID 6281254, 10856237, 10911985, 10949293, 11314006, 11441012 and 183 more]; H3C6 [PMID 6281254, 10856237, 10911985, 10949293, 11314006, 11441012 and 183 more]; H3C7 [PMID 6281254, 10856237, 10911985, 10949293, 11314006, 11441012 and 183 more]; H3C8 [PMID 6281254, 10856237, 10911985, 10949293, 11314006, 11441012 and 183 more].
TGM2 has its phosphorylation controlled by PRKACA [PMID 16870138, 20166139, 22142843, 22617229, 23312004, 23911959]; PRKDC [PMID 34225780].